MNXR159156: Formation of LDL

Reaction: 2 ApoB100 (MNXM1092066) + 5 cholesterol (MNXM726122) + 2 phosphatidylcholine(1+) (MNXM726687) + Triacylglycerol (homo sapiens) (MNXM9170) = Low Density Lipoprotein (MNXM1093270)
Not balanced or not checked.

The same reaction in each source database:
- BiGG LDL_HSSYN (Formation of LDL): Low Density Lipoprotein = 5 Chsterol c + 2 Phosphatidylcholine (homo sapiens) + Triacylglycerol (homo sapiens) + 2 ApoB100
